ctdnep1b (ZFIN:ZDB-GENE-041114-152)
Organism: Danio rerio
Type: Gene Ontology causal activity model

Annotated activities:
- ctdnep1b acts causally upstream of or within head development [PMID 25439725]